A KEGG ortholog group

## Pathways
- Photosynthesis (map00195)
- Metabolic pathways (map01100)

## Functional classification
- KEGG Orthology (KO) > Brite Hierarchies > Protein families: metabolism > Photosynthesis proteins
- Photosynthesis proteins > Photosystem and electron transport system > Photosystem II (P680 chlorophyll a) [OT] > Other subunits in plants

This ortholog is photosystem II oxygen-evolving enhancer protein 3.
KEGG ortholog K08901
Symbol: psbQ

## Genes in model organisms
- Arabidopsis thaliana (thale cress): PnsL2, PnsL3, PSBQ-2, PSBQA
- Oryza sativa japonica (Japanese rice): B1267B06.4, 4330056, 4336432, 4342192, LP02

## References
- Yabuta S et al. Three PsbQ-like proteins are required for the function of the chloroplast NAD(P)H dehydrogenase complex in Arabidopsis. Plant Cell Physiol 51:866-76 (2010) doi:10.1093/pcp/pcq060
